IAI11 (SGD:S000000155)
Organism: Saccharomyces cerevisiae S288C
Type: Gene Ontology causal activity model

Annotated activities:
- IAI11 has no recorded biological process [GO_REF:0000015]
- IAI11 has no recorded molecular function [GO_REF:0000015]
Other statements:
- IAI11 (located in mitochondrion) [PMID 14562095]